EC 1.2.7.7: 3-methyl-2-oxobutanoate dehydrogenase (ferredoxin) (BRENDA)
Reaction: 3-methyl-2-oxobutanoate + CoA + 2 oxidized ferredoxin = S-(2-methylpropanoyl)-CoA + CO2 + 2 reduced ferredoxin + H+
Class: Oxidoreductases > Acting on the aldehyde or oxo group of donors > With an iron-sulfur protein as acceptor
Synonyms: 2-ketoisovalerate ferredoxin oxidoreductase, 2-oxoisovalerate ferredoxin reductase, 2-oxoisovalerate oxidoreductase, 2-oxoisovalerate:ferredoxin oxidoreductase, 3-methyl-2-oxobutanoate dehydrogenase, 3-methyl-2-oxobutanoate synthase (ferredoxin), branched-chain ketoacid ferredoxin reductase, branched-chain oxo acid ferredoxin reductase, keto-valine-ferredoxin oxidoreductase, ketoisovalerate ferredoxin reductase, VOR
BRENDA pathways: acetate fermentation; isoleucine metabolism; leucine metabolism; phenylalanine metabolism; purine metabolism; threonine metabolism; tryptophan metabolism
KEGG pathways: Biosynthesis of secondary metabolites; Butanoate metabolism; Glycolysis / Gluconeogenesis; Methane metabolism; Microbial metabolism in diverse environments; Propanoate metabolism; Pyruvate metabolism; Valine, leucine and isoleucine degradation
MetaCyc pathways: 2-oxobutanoate degradation II; Entner-Doudoroff pathway II (non-phosphorylative); L-alanine degradation V (oxidative Stickland reaction); L-glutamate degradation VII (to butanoate); L-isoleucine biosynthesis IV; L-isoleucine biosynthesis V; L-isoleucine degradation III (oxidative Stickland reaction); L-leucine degradation V (oxidative Stickland reaction); L-valine degradation III (oxidative Stickland reaction); gluconeogenesis II (Methanobacterium thermoautotrophicum); incomplete reductive TCA cycle; isopropanol biosynthesis (engineered); lactate fermentation to acetate, CO2 and hydrogen (Desulfovibrionales); purine nucleobases degradation II (anaerobic); pyruvate decarboxylation to acetyl CoA III; pyruvate fermentation to acetate I; pyruvate fermentation to acetate III; pyruvate fermentation to acetate VI; pyruvate fermentation to acetate VII; pyruvate fermentation to acetone; pyruvate fermentation to butanoate; pyruvate fermentation to butanol I; pyruvate fermentation to ethanol III; pyruvate fermentation to hexanol (engineered); reductive TCA cycle I; reductive TCA cycle II; reductive glycine pathway of autotrophic CO2 fixation; reductive monocarboxylic acid cycle

Protein:
- Pyrococcus furiosus, Thermococcus litoralis, Thermococcus profundus, Thermococcus kodakarensis, Thermococcus kodakarensis KUW1, Acetivibrio thermocellus, Acetivibrio thermocellus DSM 1313 [Kletzin 1996, Schut 2001, Heider 1996, Tersteegen 1997, Ozawa 2005, Nohara 2014, Lin 2015, Weitz 2021]
- DSM 3638; Pyrococcus furiosus [Heider 1996]
- ES-1; Thermococcus sp., Thermococcus sp. ES-1 [Heider 1996]
- ES-4; Pyrococcus sp., Pyrococcus sp. ES-4 [Heider 1996]
- strain DSM 2133; Methanothermobacter thermautotrophicus [Tersteegen 1997]

Reaction and mechanism:
- 3-methyl-2-oxobutanoate + CoA + 2 oxidized ferredoxin = S-(2-methylpropanoyl)-CoA + CO2 + 2 reduced ferredoxin + 2 H+ (pathway); Pyrococcus furiosus, Thermococcus litoralis [Schut 2001]
- 3-methyl-2-oxobutanoate + CoA + 2 oxidized ferredoxin = S-(2-methylpropanoyl)-CoA + CO2 + 2 reduced ferredoxin + 2 H+ (this enzyme is one of four 2-oxoacid oxidoreductases: indolepyruvate oxidoreductase, EC 1.2.7.8, pyruvate oxidoreductase, EC 1.2.7.1., 2-oxogluterate oxidoreductase, EC 1.2.7.3); Pyrococcus furiosus, Thermococcus litoralis, Pyrococcus sp., Thermococcus sp., Methanothermobacter thermautotrophicus [Kletzin 1996, Schut 2001, Heider 1996, Tersteegen 1997]

Natural substrates and products:
- enzyme catalyses the CoA-dependent oxidation of branched-chain 2-ketoacids; Pyrococcus furiosus, Thermococcus litoralis [Kletzin 1996, Schut 2001, Heider 1996]
- enzyme functions in the biosynthesis of branched-chain amino acids from volatile fatty acids that are excreted under nutrient-sufficient conditions; Thermococcus litoralis [Heider 1996]
- enzyme is involved in the biosynthesis of amino acids from fatty acids take up from the grown medium; Methanothermobacter thermautotrophicus, Methanothermobacter thermautotrophicus Marburg / DSM 2133 [Tersteegen 1997]
- 3-methyl-2-oxobutanoate + CoA + oxidized ferredoxin -> S-(2-methylpropanoyl)-CoA + CO2 + reduced ferredoxin; Thermococcus profundus [Ozawa 2005]
- 3-methyl-2-oxobutanoate + CoA + oxidized ferredoxin -> S-(2-methylpropanoyl)-CoA + CO2 + reduced ferredoxin + H+; Thermococcus kodakarensis, Thermococcus kodakarensis KUW1 [Nohara 2014]

Substrates and products:
- enzyme catalyses also the nonoxidative decarboxylation of pyruvate to acetaldehyde; Pyrococcus furiosus, Thermococcus litoralis [Schut 2001]
- enzyme catalyses the CoA-dependent oxidation of branched-chain 2-ketoacids; Pyrococcus sp., Thermococcus sp., Pyrococcus sp. ES-4, Thermococcus sp. ES-1 [Heider 1996]
- no substrate are 2-ketoglutarate and pyruvate; Methanothermobacter thermautotrophicus, Methanothermobacter thermautotrophicus Marburg / DSM 2133 [Tersteegen 1997]
- no substrate are 2-ketoglutarate, 2-ketomalonate, imidazolpyruvate; Pyrococcus sp., Pyrococcus furiosus, Thermococcus sp., Thermococcus litoralis, Pyrococcus sp. ES-4, Thermococcus sp. ES-1 [Heider 1996]
- no substrate is 2-ketoglutarate; Pyrococcus furiosus, Thermococcus litoralis [Schut 2001]
- 2-keto-3-methylvalerate + CoA + oxidized ferredoxin -> 2-methylbutanoyl-CoA + CO2 + reduced ferredoxin; Pyrococcus sp., Pyrococcus furiosus, Thermococcus sp., Thermococcus litoralis, Pyrococcus sp. ES-4 [Heider 1996]
- 2-ketobutyrate + CoA + oxidized ferredoxin -> propanoyl-CoA + CO2 + reduced ferredoxin; Pyrococcus sp., Pyrococcus furiosus, Thermococcus sp., Thermococcus litoralis [Heider 1996, Tersteegen 1997]
- 2-ketobutyrate + CoA + oxidized ferredoxin -> propanoyl-CoA + CO2 + reduced ferredoxin (benzyl viologen as electron acceptor); Methanothermobacter thermautotrophicus, Methanothermobacter thermautotrophicus Marburg / DSM 2133 [Tersteegen 1997]
- 2-ketobutyrate + CoA + oxidized ferredoxin <=> propanoyl-CoA + CO2 + reduced ferredoxin; Pyrococcus furiosus, Thermococcus litoralis [Schut 2001]
- 2-ketocaproate + CoA + oxidized ferredoxin -> pentanoyl-CoA + CO2 + reduced ferredoxin; Pyrococcus sp., Pyrococcus furiosus, Thermococcus sp., Thermococcus litoralis [Heider 1996]
- 2-ketoisocaproate + CoA + oxidized ferredoxin -> S-(3-methylbutanoyl)-CoA + CO2 + reduced ferredoxin; Pyrococcus sp., Pyrococcus furiosus, Thermococcus sp., Thermococcus litoralis [Heider 1996]
- 2-ketoisocaproate + CoA + oxidized ferredoxin <=> S-(3-methylbutanoyl)-CoA + CO2 + reduced ferredoxin; Pyrococcus furiosus, Thermococcus litoralis [Schut 2001]
- 2-ketoisohexanoate + CoA + benzyl viologen -> isopentanoyl-CoA + CO2 + reduced benzyl viologen; Methanothermobacter thermautotrophicus [Tersteegen 1997]
- 2-ketoisovalerate + CoA + benzyl viologen -> S-(2-methylpropanoyl)-CoA + CO2 + reduced benzyl viologen; Methanothermobacter thermautotrophicus, Methanothermobacter thermautotrophicus Marburg / DSM 2133 [Tersteegen 1997]
- 2-ketoisovalerate + CoA + oxidized ferredoxin -> ?; Thermococcus profundus [Ozawa 2005]
- 2-ketoisovalerate + CoA + oxidized ferredoxin -> S-(2-methylpropanoyl)-CoA + CO2 + reduced ferredoxin; Thermococcus litoralis, Pyrococcus sp., Pyrococcus furiosus, Thermococcus sp., Pyrococcus sp. ES-4, Thermococcus sp. ES-1 [Schut 2001, Heider 1996]
- 2-ketoisovalerate + CoA + oxidized ferredoxin -> S-(2-methylpropanoyl)-CoA + CO2 + reduced ferredoxin (or benzyl viologen or methyl viologen as electron acceptor); Thermococcus litoralis [Heider 1996]
- 2-ketoisovalerate + CoA + oxidized ferredoxin <=> S-(2-methylpropanoyl)-CoA + CO2 + reduced ferredoxin; Pyrococcus furiosus [Schut 2001]
- 2-ketovalerate + CoA + benzyl viologen -> butanoyl-CoA + CO2 + reduced benzyl viologen; Methanothermobacter thermautotrophicus [Tersteegen 1997]
- 3-methyl-2-oxobutanoate + CoA + 2 oxidized ferredoxin <=> S-(2-methylpropanoyl)-CoA + CO2 + 2 reduced ferredoxin + H+; Pyrococcus sp., Thermococcus litoralis [Heider 1996]
- 4-methylthio-2-oxobutanoate + CoA + oxidized ferredoxin -> 3-methylthio-2-oxopropanoyl-CoA + CO2 + reduced ferredoxin; Pyrococcus sp., Pyrococcus furiosus, Thermococcus sp., Thermococcus litoralis [Heider 1996]
- 4-methylthio-2-oxobutanoate + CoA + oxidized ferredoxin <=> 3-methylthio-2-oxopropanoyl-CoA + CO2 + reduced ferredoxin; Pyrococcus furiosus, Thermococcus litoralis [Schut 2001]
- glyoxylate + CoA + oxidized ferredoxin -> formyl-CoA + CO2 + reduced ferredoxin; Pyrococcus sp., Pyrococcus furiosus, Thermococcus sp., Thermococcus litoralis [Heider 1996]
- hydroxyphenylpyruvate + CoA + oxidized ferredoxin -> 4-hydroxyphenylacetyl-CoA + CO2 + reduced ferredoxin; Pyrococcus sp., Pyrococcus furiosus, Thermococcus sp., Thermococcus litoralis [Heider 1996]
- hydroxyphenylpyruvate + CoA + oxidized ferredoxin <=> 4-hydroxyphenylacetyl-CoA + CO2 + reduced ferredoxin; Pyrococcus furiosus, Thermococcus litoralis [Schut 2001]
- indolpyruvate + CoA + oxidized ferredoxin -> indolacetyl-CoA + CO2 + reduced ferredoxin; Pyrococcus sp., Pyrococcus furiosus, Thermococcus sp., Thermococcus litoralis [Heider 1996]
- indolpyruvate + CoA + oxidized ferredoxin <=> indolacetyl-CoA + CO2 + reduced ferredoxin; Pyrococcus furiosus, Thermococcus litoralis [Schut 2001]
- isobutyryl-CoA + CO2 + reduced benzyl viologen -> 2-oxoisopentanoate + CoA + benzyl viologen; Pyrococcus sp., Pyrococcus furiosus, Thermococcus sp., Thermococcus litoralis [Heider 1996]
- phenylglyoxylate + CoA + oxidized ferredoxin -> benzoyl-CoA + CO2 + reduced ferredoxin; Pyrococcus sp., Pyrococcus furiosus, Thermococcus sp., Thermococcus litoralis [Heider 1996]
- phenylglyoxylate + CoA + oxidized ferredoxin <=> benzoyl-CoA + CO2 + reduced ferredoxin; Pyrococcus furiosus, Thermococcus litoralis [Schut 2001]
- phenylpyruvate + CoA + oxidized ferredoxin -> phenylacetyl-CoA + CO2 + reduced ferredoxin; Pyrococcus sp., Pyrococcus furiosus, Thermococcus sp., Thermococcus litoralis [Heider 1996, Tersteegen 1997]
- phenylpyruvate + CoA + oxidized ferredoxin -> phenylacetyl-CoA + CO2 + reduced ferredoxin (benzyl viologen as electron acceptor); Methanothermobacter thermautotrophicus, Methanothermobacter thermautotrophicus Marburg / DSM 2133 [Tersteegen 1997]
- phenylpyruvate + CoA + oxidized ferredoxin <=> phenylacetyl-CoA + CO2 + reduced ferredoxin; Pyrococcus furiosus, Thermococcus litoralis [Schut 2001]
- pyruvate + CoA + oxidized ferredoxin -> acetyl-CoA + CO2 + reduced ferredoxin; Pyrococcus sp., Pyrococcus furiosus, Thermococcus sp., Thermococcus litoralis, Pyrococcus sp. ES-4, Thermococcus sp. ES-1 [Heider 1996]
- pyruvate + CoA + oxidized ferredoxin <=> acetyl-CoA + CO2 + reduced ferredoxin; Pyrococcus furiosus, Thermococcus litoralis [Schut 2001]

Cofactors:
- CoA; Thermococcus profundus [Ozawa 2005]
- Ferredoxin; Thermococcus profundus [Ozawa 2005]

Metals and ions:
- 4Fe-4S cluster; Thermococcus profundus [Ozawa 2005]
- Fe (11 iron atoms per heterotetramer and two types of FeS are evident); Thermococcus litoralis [Heider 1996]
- Fe (each of the tetramer contains three [4Fe-4S] cluster); Pyrococcus furiosus, Thermococcus litoralis [Kletzin 1996, Schut 2001]
- Mg (Km 0.89 mM); Pyrococcus sp. [Heider 1996]
- Mg (Km 3.00 mM); Thermococcus litoralis [Heider 1996]
- Mg (required for maximal activity of enzyme); Pyrococcus sp., Thermococcus litoralis [Heider 1996]

Activators (+):
- thiamine diphosphate (Km 0.076 mM); Pyrococcus sp. [Heider 1996]
- thiamine diphosphate (Km 0.3 mM); Thermococcus litoralis [Heider 1996]
- thiamine diphosphate (enzyme contains 0.17 mol per 230000 g of protein); Thermococcus litoralis [Heider 1996]
- thiamine diphosphate (requires for maximal activity of enzyme); Pyrococcus furiosus, Thermococcus litoralis, Pyrococcus sp. [Kletzin 1996, Schut 2001, Heider 1996]
- thiamine diphosphate (thiamine diphosphate can be replaced by thiamine or thiamine monophosphate); Thermococcus litoralis [Heider 1996]

Inhibitors (-):
- EDTA (80°C, complete loss of activity); Thermococcus litoralis [Heider 1996]
- iodoacetate (23°C, in a concentration-dependent manner); Thermococcus litoralis [Heider 1996]

KM:
- 0.004 mM for CoA (pH 8.0, 65°C, anaerobic); Methanothermobacter thermautotrophicus [Tersteegen 1997]
- 0.0096 mM for CoA (pH 6.9, 85°C, under argon); Pyrococcus sp. [Heider 1996]
- 0.012 mM for 2-keto-3-methylvalerate (pH 6.9, 85°C, under argon); Thermococcus litoralis [Heider 1996]
- 0.017 mM for oxidized ferredoxin (pH 6.9, 85°C, under argon); Thermococcus litoralis [Heider 1996]
- 0.021 mM for coenzyme A; Thermococcus profundus [Ozawa 2005]
- 0.026 mM for 2-ketoisocaproate (pH 6.9, 85°C, under argon); Thermococcus litoralis [Heider 1996]
- 0.048 mM for CO2 (pH 7.0, 85°C, under argon); Thermococcus litoralis [Heider 1996]
- 0.049 mM for 2-ketocaproate (pH 6.9, 85°C, under argon); Thermococcus litoralis [Heider 1996]
- 0.05 mM for CoA (pH 6.9, 85°C, under argon); Thermococcus litoralis [Heider 1996]
- 0.058 mM for 4-methylthio-2-oxobutanoate (pH 6.9, 85°C, under argon); Thermococcus litoralis [Heider 1996]
- 0.094 mM for 2-ketoisovalerate (pH 6.9, 85°C, under argon); Thermococcus litoralis [Heider 1996]
- 0.11 mM for 2-ketoisovalerate (pH 6.9, 85°C, under argon); Pyrococcus sp. [Heider 1996]
- 0.15 mM for 2-keto-3-methylvalerate (pH 6.9, 85°C, under argon); Pyrococcus sp. [Heider 1996]
- 0.17 mM for 2-Ketobutyrate (pH 6.9, 85°C, under argon); Pyrococcus sp. [Heider 1996]
- 0.17 mM for 2-ketoisovalerate; Thermococcus profundus [Ozawa 2005]
- 0.176 mM for 2-ketoisocaproate (pH 6.9, 85°C, under argon); Pyrococcus sp. [Heider 1996]
- 0.22 mM for phenylpyruvate (pH 6.9, 85°C, under argon); Thermococcus litoralis [Heider 1996]
- 0.25 mM for isobutyryl-CoA (pH 7.0, 85°C, under argon); Thermococcus litoralis [Heider 1996]
- 0.276 mM for 3-methyl-2-oxobutanoate (pH 6.9, 85°C, under argon); Pyrococcus sp. [Heider 1996]
- 0.311 mM for 2-ketocaproate (pH 6.9, 85°C, under argon); Pyrococcus sp. [Heider 1996]
- 0.38 mM for 2-Ketobutyrate (pH 6.9, 85°C, under argon); Thermococcus litoralis [Heider 1996]
- 0.466 mM for phenylglyoxylate (pH 6.9, 85°C, under argon); Pyrococcus sp. [Heider 1996]
- 0.6 mM for phenylglyoxalate (pH 6.9, 85°C, under argon); Thermococcus litoralis [Heider 1996]
- 0.75 mM for pyruvate (pH 6.9, 85°C, under argon); Thermococcus litoralis [Heider 1996]
- 1.3 mM for 2-ketoisovalerate (pH 8.0, 65°C, anaerobic); Methanothermobacter thermautotrophicus [Tersteegen 1997]
- 2.8 mM for pyruvate (pH 6.9, 85°C, under argon); Pyrococcus sp. [Heider 1996]

kcat:
- 0.0133 s-1 for glyoxylate (pH 6.9, 85°C, under argon); Thermococcus litoralis [Heider 1996]
- 0.267 s-1 for pyruvate (pH 6.9, 85°C, under argon); Thermococcus litoralis [Heider 1996]
- 0.433 s-1 for indolpyruvate (pH 6.9, 85°C, under argon); Thermococcus litoralis [Heider 1996]
- 0.467 s-1 for phenylpyruvate (pH 6.9, 85°C, under argon); Pyrococcus sp. [Heider 1996]
- 0.6 s-1 for phenylpyruvate (pH 6.9, 85°C, under argon); Thermococcus litoralis [Heider 1996]
- 0.667 s-1 for 4-methylthio-2-oxobutanoate (pH 6.9, 85°C, under argon); Thermococcus litoralis [Heider 1996]
- 0.833 s-1 for hydroxyphenylpyruvate (pH 6.9, 85°C, under argon); Thermococcus litoralis [Heider 1996]
- 0.833 s-1 for phenylglyoxalate (pH 6.9, 85°C, under argon); Thermococcus litoralis [Heider 1996]
- 0.933 s-1 for 2-ketocaproate (pH 6.9, 85°C, under argon); Pyrococcus sp. [Heider 1996]
- 1 s-1 for 2-ketocaproate (pH 6.9, 85°C, under argon); Thermococcus litoralis [Heider 1996]
- 1.07 s-1 for 3-methyl-2-oxobutanoate (pH 6.9, 85°C, under argon); Pyrococcus sp. [Heider 1996]
- 1.27 s-1 for 2-keto-3-methylvalerate (pH 6.9, 85°C, under argon); Thermococcus litoralis [Heider 1996]
- 1.33 s-1 for phenylglyoxylate (pH 6.9, 85°C, under argon); Pyrococcus sp. [Heider 1996]
- 1.47 s-1 for 2-Ketobutyrate (pH 6.9, 85°C, under argon); Pyrococcus sp. [Heider 1996]
- 1.53 s-1 for oxidized ferredoxin (pH 6.9, 85°C, under argon); Thermococcus litoralis [Heider 1996]
- 1.73 s-1 for pyruvate (pH 6.9, 85°C, under argon); Pyrococcus sp. [Heider 1996]
- 2 s-1 for 2-ketoisocaproate (pH 6.9, 85°C, under argon); Thermococcus litoralis [Heider 1996]
- 2.07 s-1 for 2-keto-3-methylvalerate (pH 6.9, 85°C, under argon); Pyrococcus sp. [Heider 1996]
- 2.47 s-1 for 2-ketoisocaproate (pH 6.9, 85°C, under argon); Pyrococcus sp. [Heider 1996]
- 22.3 s-1 for 2-Ketobutyrate (pH 6.9, 85°C, under argon); Thermococcus litoralis [Heider 1996]
- 3 s-1 for 2-ketoisovalerate (pH 6.9, 85°C, under argon); Thermococcus litoralis [Heider 1996]
- 3.67 s-1 for 2-ketoisovalerate (pH 6.9, 85°C, under argon); Pyrococcus sp. [Heider 1996]
- 5 s-1 for CoA (pH 6.9, 85°C, under argon); Thermococcus litoralis [Heider 1996]
- 5.6 s-1 for CoA (pH 6.9, 85°C, under argon); Pyrococcus sp. [Heider 1996]

Specific activity:
- 0.76 µmol/min/mg (cell-free extract); Thermococcus profundus [Ozawa 2005]
- 1 µmol/min/mg (Kommentar); Thermococcus litoralis [Heider 1996]
- 128 µmol/min/mg (Red TOYOPEARL purified); Thermococcus profundus [Ozawa 2005]
- 13.8 µmol/min/mg; Methanothermobacter thermautotrophicus [Tersteegen 1997]
- 3.8 µmol/min/mg (Hydroxyapatite purified); Thermococcus profundus [Ozawa 2005]
- 4.3 µmol/min/mg (Q Sepharose purified); Thermococcus profundus [Ozawa 2005]
- 46 µmol/min/mg; Thermococcus litoralis [Heider 1996]

Subunits:
- alpha,beta,gamma,delta, x * 43960 + x * 34766 + x * 20033 + x * 11851, SDS PAGE, amino acid sequences; Pyrococcus furiosus [Kletzin 1996]
- comparison of N-terminal amino acid sequences; Methanothermobacter thermautotrophicus, Pyrococcus furiosus, Thermococcus litoralis [Tersteegen 1997]
- x * 55000 + x * 37000 + x * 15000, SDS-PAGE; Methanothermobacter thermautotrophicus [Tersteegen 1997]
- octamer (alpha,beta,gamma,delta, 2 * 47000 + 2 * 34000 + 2 * 23000 + 2 * 13000, SDS PAGE); Thermococcus litoralis, Pyrococcus sp. [Schut 2001, Heider 1996]
- octamer (heterooctamer consisting of four different subunits); Thermococcus profundus [Ozawa 2005]

Molecular weight:
- 11851 Da (alpha,beta,gamma,delta, x * 43960 + x * 34766 + x * 20033 + x * 11851, SDS PAGE, amino acid sequences); Pyrococcus furiosus [Kletzin 1996]
- 13000 Da (alpha,beta,gamma,delta, 2 * 47000 + 2 * 34000 + 2 * 23000 + 2 * 13000, SDS PAGE); Thermococcus litoralis, Pyrococcus sp. [Schut 2001, Heider 1996]
- 13000 Da (delta subunit, determined by SDS-PAGE); Thermococcus profundus [Ozawa 2005]
- 15000 Da (x * 55000 + x * 37000 + x * 15000, SDS-PAGE); Methanothermobacter thermautotrophicus [Tersteegen 1997]
- 20033 Da (alpha,beta,gamma,delta, x * 43960 + x * 34766 + x * 20033 + x * 11851, SDS PAGE, amino acid sequences); Pyrococcus furiosus [Kletzin 1996]
- 218000 Da (native enzyme, determined by gel filtration); Thermococcus profundus [Ozawa 2005]
- 22000 Da (gamma subunit, determined by SDS-PAGE); Thermococcus profundus [Ozawa 2005]
- 220000 Da (native enzyme, determined by analytical centrifugation); Thermococcus profundus [Ozawa 2005]
- 23000 Da (alpha,beta,gamma,delta, 2 * 47000 + 2 * 34000 + 2 * 23000 + 2 * 13000, SDS PAGE); Thermococcus litoralis, Pyrococcus sp. [Schut 2001, Heider 1996]
- 230000 Da (calculated from amino acid sequence); Thermococcus litoralis [Heider 1996]
- 31000 Da (beta subunit, determined by SDS-PAGE); Thermococcus profundus [Ozawa 2005]
- 34000 Da (alpha,beta,gamma,delta, 2 * 47000 + 2 * 34000 + 2 * 23000 + 2 * 13000, SDS PAGE); Thermococcus litoralis, Pyrococcus sp. [Schut 2001, Heider 1996]
- 34766 Da (alpha,beta,gamma,delta, x * 43960 + x * 34766 + x * 20033 + x * 11851, SDS PAGE, amino acid sequences); Pyrococcus furiosus [Kletzin 1996]
- 37000 Da (x * 55000 + x * 37000 + x * 15000, SDS-PAGE); Methanothermobacter thermautotrophicus [Tersteegen 1997]
- 43960 Da (alpha,beta,gamma,delta, x * 43960 + x * 34766 + x * 20033 + x * 11851, SDS PAGE, amino acid sequences); Pyrococcus furiosus [Kletzin 1996]
- 45000 Da (alpha subunit, determined by SDS-PAGE); Thermococcus profundus [Ozawa 2005]
- 47000 Da (alpha,beta,gamma,delta, 2 * 47000 + 2 * 34000 + 2 * 23000 + 2 * 13000, SDS PAGE); Thermococcus litoralis, Pyrococcus sp. [Schut 2001, Heider 1996]
- 55000 Da (x * 55000 + x * 37000 + x * 15000, SDS-PAGE); Methanothermobacter thermautotrophicus [Tersteegen 1997]

pH optimum:
- 7; Thermococcus litoralis [Heider 1996]
- 8.4 (activity assay); Thermococcus profundus [Ozawa 2005]
- 9.7 (at 65°C); Methanothermobacter thermautotrophicus [Tersteegen 1997]

Temperature optimum:
- 75 °C (at pH 8.0); Methanothermobacter thermautotrophicus [Tersteegen 1997]
- 80 °C (activity assay, VOR activity is routinely assayed by means of CoA-dependent reduction of methyl viologen with 2-ketoisovalerate at 80°C); Thermococcus profundus [Ozawa 2005]
- 90 °C (ketoisovalerate oxidation); Thermococcus litoralis [Heider 1996]
- 93 °C (the optimal temperature for the 2-ketoisovalerate methyl viologen oxidoreductase assay is determined to be 93°C); Thermococcus profundus [Ozawa 2005]
- 98 °C (ketoisovalerate oxidation); Pyrococcus sp. [Heider 1996]

Temperature range:
- 20 °C (enzyme is inactive at 20°C); Pyrococcus sp., Thermococcus litoralis [Heider 1996]
- 80-112 °C; Thermococcus profundus [Ozawa 2005]

pH stability:
- 6-8 (pH 6.0: less than 50% loss of activity, pH 8.0: 25% loss of activity); Thermococcus litoralis [Heider 1996]

Thermal stability:
- 85 °C (pH 8.0, Tris-HCl, half-life 3 h); Thermococcus litoralis [Heider 1996]
- 95 °C (pH 8.0, Tris-HCl, half-life 50 min); Thermococcus litoralis [Heider 1996]

Oxidation stability:
- about 50% of the enzyme activity in the cell extract is lost after exposure to air for 2 min, no activity loss if the extract is under argon; Thermococcus litoralis [Heider 1996]
- enzyme is irreversibly inactivated by oxygen; Pyrococcus furiosus [Schut 2001]

Purification:
- cell-free extracts are loaded onto a Q Sepharose Fast Flow column, activity containing fractions are loaded onto a hydroxyapatite column, finally a TOYOPEARL column is used; Thermococcus profundus [Ozawa 2005]
- under anaerobic conditions; Pyrococcus furiosus, Pyrococcus sp., Thermococcus sp., Thermococcus litoralis, Methanothermobacter thermautotrophicus [Schut 2001, Heider 1996, Tersteegen 1997]

Application:
- synthesis (engineering of Clostridium thermocellum to produce isobutanol. Both the native 2-oxoisovalerate-oxidoreductase KOR, EC 1.2.7.7, and the heterologous Lactococcus lactis 2-oxoisovalerate decarboxylase KIVD, EC 4.1.1.74, expressed are responsible for isobutanol production.The plasmid is integrated into the chromosome by single crossover. The resulting strain is stable without antibiotic selection pressure and produces 5.4g/l of isobutanol from cellulose in minimal medium at 50°C within 75 h, corresponding to 41% of theoretical yield); Acetivibrio thermocellus [Lin 2015]
- synthesis (expression of a isobutanol synthesis pathway using ketoisovalerate ferredoxin oxidoreductase (Kor) from Clostridium thermocellum and bifunctional aldehyde/alcohol dehydrogenase (AdhE2) from Clostidium acetobutylicum. Only in recombinant Acetobacterium woodii strains, traces of isobutanol can be detected. Additional feeding of ketoisovalerate increases isobutanol production to 2.9 mM under heterotrophic conditions using isoform Kor3 and to 1.8 mM under autotrophic conditions using isoform Kor2. In Clostidium ljungdahlii, isobutanol can only be detected upon additional ketoisovalerate feeding under autotrophic conditions. Isoform Kor3 is the best suited gene cluster); Acetivibrio thermocellus [Weitz 2021]

Names used:
- 2-ketoisovalerate ferredoxin oxidoreductase; Thermococcus profundus [Ozawa 2005]
- 2-oxoisovalerate:ferredoxin oxidoreductase; Thermococcus kodakarensis [Nohara 2014]
- 3-methyl-2-oxobutanoate dehydrogenase; Thermococcus profundus [Ozawa 2005]
- VOR; Thermococcus profundus, Thermococcus kodakarensis [Ozawa 2005, Nohara 2014]

References:
[Kletzin 1996] Kletzin, A.; Adams, M.W.W. Molecular and phylogenetic chararcterization of pyruvate and 2-ketoisovalerate ferredoxin oxidoreductases from Pyrococcus furiosus and pyruvate ferredoxin oxidoreductase from Thermotoga maritima (1996), J. Bacteriol., 178, 248-257.
[Schut 2001] Schut, G.J.; Menon, A.L.; Adams, M.W.W. 2-Keto acid oxidoreductases from Pyrococcus furiosus and Thermococcus litoralis (2001), Methods Enzymol., 331, 144-158.
[Heider 1996] Heider, J.; Mai, X.; Adams, M.W. Characterization of 2-ketoisovalerate ferredoxin oxidoreductase, a new and reversible coenzyme A-dependent enzyme involved in peptide fermentation by hyperthermophilic archaea (1996), J. Bacteriol., 178, 780-787.
[Tersteegen 1997] Tersteegen, A.; Linder, D.; Thauer, R.K.; Hedderich, R. Structures and functions of four anabolic 2-oxoacid oxidoreductases in Methanobacterium thermoautotrophicum (1997), Eur. J. Biochem., 244, 862-868.
[Ozawa 2005] Ozawa, Y.; Nakamura, T.; Kamata, N.; Yasujima, D.; Urushiyama, A.; Yamakura, F.; Ohmori, D.; Imai, T. Thermococcus profundus 2-ketoisovalerate ferredoxin oxidoreductase, a key enzyme in the archaeal energy-producing amino acid metabolic pathway (2005), J. Biochem., 137, 101-107.
[Nohara 2014] Nohara, K.; Orita, I.; Nakamura, S.; Imanaka, T.; Fukui, T. Genetic examination and mass balance analysis of pyruvate/amino acid oxidation pathways in the hyperthermophilic archaeon Thermococcus kodakarensis (2014), J. Bacteriol., 196, 3831-3839.
[Lin 2015] Lin, P.; Mi, L.; Morioka, A.; Yoshino, K.; Konishi, S.; Xu, S.; Papanek, B.; Riley, L.; Guss, A.; Liao, J. Consolidated bioprocessing of cellulose to isobutanol using Clostridium thermocellum (2015), Metab. Eng., 31, 44-52.
[Weitz 2021] Weitz, S.; Hermann, M.; Linder, S.; Bengelsdorf, F.; Takors, R.; Duerre, P. Isobutanol production by autotrophic acetogenic bacteria (2021), Front. Bioeng. Biotechnol., 9, 657253 .